# L-serine-O-phosphate
Type: metabolite

Targets:
1. mGlu4 receptor [GRM4] (agonist, non-selective; pEC50 5.9; human; PMID 9473604)
2. mGlu4 receptor [Grm4] (agonist, full agonist; pIC50 5.4-6.2; rat; PMID 8463825, 9144638, 8719808, 10187777, 8106006)
3. mGlu6 receptor [GRM6] (agonist, full agonist; pEC50 6.4; human; PMID 9144651)
4. mGlu7 receptor [GRM7] (agonist, non-selective; pEC50 4.5; human; PMID 9473604)
5. mGlu7 receptor [GRM7] (agonist, full agonist; pKi 4.4; human; PMID 11138847)
6. mGlu8 receptor [GRM8] (agonist, full agonist, non-selective; pIC50 6.2-7.2; human; PMID 9473604, 10216218)